Left side:
- (2R,3R,5S,6R)-6-(methyl)-2-(S-pantetheinyl)-carbapenam-3-carboxylate: CHEBI:230521; formula C19H30N3O7S, charge -1; SMILES C[C@H]1C(=O)N2[C@H](C(=O)[O-])[C@H](SCCNC(=O)CCNC(=O)[C@H](O)C(C)(C)CO)C[C@@H]12
- methylcob(III)alamin [methylcobalamin]: CHEBI:28115; formula C63H91CoN13O14P, charge 0; SMILES CC1=C2N3[C@@H]4[C@H](CC(N)=O)[C@@]2(C)CCC(=O)NC[C@@H](C)OP(=O)([O-])O[C@H]2[C@@H](O)[C@H](O[C@@H]2CO)n2c[n+](c5cc(C)c(C)cc52)[Co-3]325(C)[N+]3=C1[C@@H](CCC(N)=O)C(C)(C)C3=CC1=[N+]2C(=C(C)C2=[N+]5[C@]4(C)[C@@](C)(CC(N)=O)[C@@H]2CCC(N)=O)[C@@](C)(CC(N)=O)[C@@H]1CCC(N)=O
- S-adenosyl-L-methionine [S-adenosyl-L-methionine zwitterion]: CHEBI:59789; formula C15H23N6O5S, charge 1; SMILES C[S+](CC[C@H]([NH3+])C(=O)[O-])C[C@H]1O[C@@H](n2cnc3c(N)ncnc32)[C@H](O)[C@@H]1O
Right side:
- (2R,3R,5S,6R)-6-(ethyl)-2-(S-pantetheinyl)-carbapenam-3-carboxylate: CHEBI:230522; formula C20H32N3O7S, charge -1; SMILES CC[C@H]1C(=O)N2[C@H](C(=O)[O-])[C@H](SCCNC(=O)CCNC(=O)[C@H](O)C(C)(C)CO)C[C@@H]12
- cob(III)alamin: CHEBI:28911; formula C62H88CoN13O14P, charge 1; SMILES CC1=C2N3[C@@H]4[C@H](CC(N)=O)[C@@]2(C)CCC(=O)NC[C@@H](C)OP(=O)([O-])O[C@H]2[C@@H](O)[C@H](O[C@@H]2CO)n2c[n+](c5cc(C)c(C)cc52)[Co-2]325[N+]3=C1[C@@H](CCC(N)=O)C(C)(C)C3=CC1=[N+]2C(=C(C)C2=[N+]5[C@]4(C)[C@@](C)(CC(N)=O)[C@@H]2CCC(N)=O)[C@@](C)(CC(N)=O)[C@@H]1CCC(N)=O
- 5'-deoxyadenosine: CHEBI:17319; formula C10H13N5O3, charge 0; SMILES C[C@H]1O[C@@H](n2cnc3c(N)ncnc32)[C@H](O)[C@@H]1O
- L-methionine [L-methionine zwitterion]: CHEBI:57844; formula C5H11NO2S, charge 0; SMILES CSCC[C@H]([NH3+])C(=O)[O-]
Reaction SMILES (left to right): [H][C@]1(C)C(=O)N2[C@H](C(=O)[O-])[C@H](SCCNC(=O)CCNC(=O)[C@H](O)C(C)(C)CO)C[C@]21[H].[H][C@]12[C@H](CC(N)=O)[C@@]3(C)CCC(=O)NC[C@@H](C)OP(=O)([O-])O[C@H]4[C@@H](O)[C@H](O[C@@H]4CO)N4/C=[N+](\C5=CC(C)=C(C)C=C54)[Co-3]456(C)N1C3=C(C)C1=[N+]4/C(=C\C3=[N+]5/C(=C(/C)C4=[N+]6[C@]2(C)[C@@](C)(CC(N)=O)[C@@H]4CCC(N)=O)[C@@](C)(CC(N)=O)[C@@H]3CCC(N)=O)C(C)(C)[C@@H]1CCC(N)=O.C[S+](CC[C@H]([NH3+])C(=O)[O-])C[C@H]1O[C@@H](N2C=NC3=C2N=CN=C3N)[C@H](O)[C@@H]1O>>[H][C@]1(CC)C(=O)N2[C@H](C(=O)[O-])[C@H](SCCNC(=O)CCNC(=O)[C@H](O)C(C)(C)CO)C[C@]21[H].[H][C@]12[C@H](CC(N)=O)[C@@]3(C)CCC(=O)NC[C@@H](C)OP(=O)([O-])O[C@H]4[C@@H](O)[C@H](O[C@@H]4CO)N4/C=[N+](\C5=CC(C)=C(C)C=C54)[Co-2]456N1/C3=C(/C)C1=[N+]4/C(=C\C3=[N+]5/C(=C(/C)C4=[N+]6[C@]2(C)[C@@](C)(CC(N)=O)[C@@H]4CCC(N)=O)[C@@](C)(CC(N)=O)[C@@H]3CCC(N)=O)C(C)(C)[C@@H]1CCC(N)=O.C[C@H]1O[C@@H](N2C=NC3=C(N)N=CN=C32)[C@H](O)[C@@H]1O.CSCC[C@H]([NH3+])C(=O)[O-]
Status: approved, chemically balanced.

Literature: PMID:26240322

These participants make up RHEA:81911: (2R,3R,5S,6R)-6-(methyl)-2-(S-pantetheinyl)-carbapenam-3-carboxylate + methylcob(III)alamin + S-adenosyl-L-methionine = (2R,3R,5S,6R)-6-(ethyl)-2-(S-pantetheinyl)-carbapenam-3-carboxylate + cob(III)alamin + 5'-deoxyadenosine + L-methionine
Cross-references: MetaCyc RXN-24730
Comment: RHEA:81911 part of RHEA:79663
